Relations of Homo sapiens DEFB125 in Comparative Toxicogenomics Database, through Pathway Commons
Pathway Commons computed the links between genes from records about chemicals. Many just mean that two genes share a chemical or a treatment in the cited papers.

DEFB125 is affected by CGP 52608 [PMID 28238834]; Resveratrol [PMID 23557933]; benzo[a]pyrene [PMID 27901495].
DEFB125 is in a complex with RORA.